anilofos
Capra, Comparative Toxicogenomics Database, MeSH C435690

Anilofos results in decreased activity of protein:
- CTSB (PMID 8406551)
